EC 3.1.2.23: 4-hydroxybenzoyl-CoA thioesterase

Reaction catalysed:
- 4-hydroxybenzoyl-CoA + H2O = 4-hydroxybenzoate + CoA + H(+)
Comments:
- this enzyme is part of the bacterial 2,4-dichlorobenzoate degradation pathway.
Class: Hydrolases (EC 3.-.-.-) > Acting on ester bonds (EC 3.1.-.-) > Thiolester hydrolases (EC 3.1.2.-)
Rhea reactions: 4-hydroxybenzoyl-CoA + H2O = 4-hydroxybenzoate + CoA + H(+) (RHEA:11948)
Pathways recorded on its proteins:
- Xenobiotic degradation; 4-chlorobenzoate degradation; 4-hydroxybenzoate from 4-chlorobenzoate (3)

Swiss-Prot proteins (3 in 3 organisms):
- Arthrobacter globiformis: fcbC (Q7BI34)
- Arthrobacter sp: fcbC (Q04416)
- Pseudomonas sp. (strain CBS-3): P56653
